Automatic matches of the figure's words to Homo sapiens gene names (unchecked): PRKAA1, PRKAA2, PRKAB1, PRKAB2, PRKAG1, PRKAG2, PRKAG3, MUC1, MLYCD, THOP1, LINC00273, TOP1, TOP1MT, TOP3A, TOP3B, TOP2A, TOP2B

Caption: The pathways participating in the lipid‐lowering activity of H‐SVE treatment. (a) Steroid biosynthesis, (b) Bile secretion, (c) Cholesterol metabolism, (d) PPAR signaling pathway, (e) AMPK signaling pathway, (f) Thyroid hormone signaling pathway, (g) Glucagon signaling pathway. Different colors represent different trends in gene expression, with orange and blue for up‐ and down‐regulated gene expression, respectively, in the Model group compared with the NC; red and green represent up‐ and down‐regulated gene expression, respectively, in the H‐SVE group compared with the Model group; blank means no significant difference in expression was detected
Paper: Sanghuangporus vaninii extract ameliorates hyperlipidemia in rats by mechanisms identified with transcriptome analysis. Ning Gao, et al. Food Sci Nutr. 2024 May;12(5). PMC11077191, F8
Pathway figure: Pathways participating in the lipid‐lowering activity of H‐SVE treatment
